Organism: Homo sapiens

Regulation collected from pathway and interaction resources:
- AR (Androgen receptor) regulates transcription of [this gene product] [HTRIdb; PMID 20610535]
- GATA3 (Trans-acting T-cell-specific transcription factor GATA-3) induces transcription of [this gene product] [DoRothEA-A, HTRI, HTRIdb, PAZAR, DoRothEA confidence A; PMID 19559773]
- hsa-miR-1-3p targets the mRNA of [this gene product] [miRecords; PMID 15685193]
- hsa-miR-138-5p targets the mRNA of [this gene product] [miRTarBase; PMID 22921398]

Intercellular roles and location: intracellular, transmembrane

Target: BLCAP
Identifier: P62952
Protein name: Apoptosis inducing factor BLCAP